Organism: Homo sapiens
Source: UniProt tissue, tissue

Members (3):
- ABCC10, ABCC3, ABCC6

Category: Adluminal compartment of the seminiferous tubules